EC 2.7.11.16: G-protein-coupled receptor kinase (BRENDA) (part 1 of 3)

Sallese, M.; Mariggio, S.; Collodel, G.; Moretti, E.; Piomboni, P.; Baccetti, B.; De Blasi, A. G protein-coupled receptor kinase GRK4. Molecular analysis of the four isoforms and ultrastructural localization in spermatozoa and germinal cells (1997), J. Biol. Chem., 272, 10188-10195.
Organisms: Homo sapiens
Protein: GRK4 (P32298) (4 isoforms: GRK4alpha, GRK4beta, GRK4gamma, GRK4delta)
Natural substrates and products: enzyme is involved in fertilization
Substrates and products: ATP + rhodopsin -> ADP + phosphorylated rhodopsin (reaction only with GRK4alpha isoform, no reaction with GRK4beta, GRK4gamma, GRK4delta)
Inhibitors (-): Calmodulin (reaction of isoenzyme GRK4alpha with rhodopsin, IC50: 80 nM)
IC50: 0.00008 mM for Calmodulin (reaction of isoenzyme GRK4alpha with rhodopsin, IC50: 80 nM)
Source tissue: cell culture (spermatogonia cell line GC-1 spg); germ; sperm (GRK4gamma is the only detectable isoform in human sperm); spermatozoon; testis
Names used: G protein-coupled receptor kinase GRK4

Sallese, M.; Lombardi, M.S.; De Blasi, A. Two isoforms of G protein-coupled receptor kinase 4 identified by molecular cloning (1994), Biochem. Biophys. Res. Commun., 199, 848-854.
Organisms: Homo sapiens
Protein: GRK4 (P32298) (2 isoforms: GRK4A and GRK4B)
Source tissue: brain
Names used: G protein-coupled receptor kinase GRK4

Ambrose, C.; James, M.; Barnes, G.; Lin, C.; Bates, G.; Altherr, M.; Duyao, M.; Groot, N.; Church, D.; Wasmuth, J.J.; et al. A novel G protein-coupled receptor kinase gene cloned from 4p16.3 (1992), Hum. Mol. Genet., 1, 697-703.
Organisms: Homo sapiens
Protein: GRK4 (P32298)
Substrates and products: ATP + activated form of G protein-coupled receptors -> ADP + phosphorylated G protein-coupled receptors
Names used: G protein-coupled receptor kinase GRK4

Kunapuli, P.; Benovic, J.L. Cloning and expression of GRK5: a member of the G protein-coupled receptor kinase family (1993), Proc. Natl. Acad. Sci. USA, 90, 5588-5592.
Organisms: Homo sapiens
Protein: GRK5 (P34947)
Names used: G protein-coupled receptor kinase GRK5; GRK5

Premont, R.T.; Koch, W.J.; Inglese, J.; Lefkowitz, R.J. Identification, purification, and characterization of GRK5, a member of the family of G protein-coupled receptor kinases (1994), J. Biol. Chem., 269, 6832-6841.
Organisms: Bos taurus
Protein: GRK5 (P43249)
Substrates and products: ATP + beta 2-adrenergic receptor -> ADP + phosphorylated beta 2-adrenergic receptor (phosphorylation in an agonist-dependent manner, phosphorylates the C-terminal tail regions of both receptor proteins); ATP + protein -> ADP + phosphoprotein (major autophosphorylation sites are Ser484 and Thr485); ATP + rhodopsin -> ADP + phosphorylated rhodopsin (GRK5 phosphorylates rhodopsin in a light-dependent manner, phosphorylates the C-terminal tail region)
Localisation: membrane (GRK5 protein does not undergo agonist-dependent translocation from cytosol to membranes as do beta-adrenergic receptor kinase and rhodopsin kinase, but rather appears to associate with membranes constitutively)
Source tissue: brain (very weak activity); heart (high activity); kidney (very weak activity); liver (very weak activity); lung (high activity); most abundantly in lung, heart, retina, and lingual epithelium, but expressed very little in brain, liver, kidney, or testis; retina (high activity); testis (very weak activity); tongue epithelium
Post-translational modification: phosphoprotein (major autophosphorylation sites are Ser484 and Thr485)
Names used: G protein-coupled receptor kinase GRK5; GRK5

Stoffel, R.H.; Randall, R.R.; Premont, R.T.; Lefkowitz, R.J.; Inglese, J. Palmitoylation of G protein-coupled receptor kinase, GRK6. Lipid modification diversity in the GRK family (1994), J. Biol. Chem., 269, 27791-27794.
Organisms: Homo sapiens
Protein: GRK6 (P43250)
Substrates and products: GRK6, but not other GRKs tested, incorporated tritium after incubation with [3H]palmitate in Sf9 and in COS-7 cells overexpressing the kinase
Post-translational modification: lipoprotein (palmitoylation of GRK6 appears essential for membrane association)
Names used: G protein-coupled receptor kinase GRK6; GRK6

Benovic, J.L.; Gomez, J. Molecular cloning and expression of GRK6. A new member of the G protein-coupled receptor kinase family (1993), J. Biol. Chem., 268, 19521-19527.
Organisms: Homo sapiens
Protein: GRK6 (P43250)
Substrates and products: ATP + beta 2-adrenergic receptor -> ADP + phosphorylated beta 2-adrenergic receptor; ATP + rhodopsin -> ADP + phosphorylated rhodopsin
Source tissue: brain; heart; liver; lung; pancreas; placenta; skeletal muscle
Names used: GRK6

Fehr, C.; Fickova, M.; Hiemke, C.; Reuss, S.; Dahmen, N. Molecular cloning of rat G-protein-coupled receptor kinase 6 (GRK6) from brain tissue, and its mRNA expression in different brain regions and peripheral tissues (1997), Brain Res. Mol. Brain Res., 49, 278-282.
Organisms: Rattus norvegicus
Protein: Grk6 (P97711)
Source tissue: aorta; brain; heart; kidney; liver; lung; skeletal muscle (predominantly expressed in); small intestine; stomach; thymus; uterus
Names used: G protein-coupled receptor kinase GRK6

Nagayama, Y.; Tanaka, K.; Hara, T.; Namba, H.; Yamashita, S.; Taniyama, K.; Niwa, M. Involvement of G protein-coupled receptor kinase 5 in homologous desensitization of the thyrotropin receptor (1996), J. Biol. Chem., 271, 10143-10148.
Organisms: Rattus norvegicus
Protein: Grk5 (Q62833)
Natural substrates and products: enzyme mainly involved in homologous desensitization of the TSH receptor
Source tissue: colon; kidney; lung; thyroid gland
Names used: G protein-coupled receptor kinase GRK5

Walker, J.K.; Gainetdinov, R.R.; Feldman, D.S.; McFawn, P.K.; Caron, M.G.; Lefkowitz, R.J.; Premont, R.T.; Fisher, J.T. G protein-coupled receptor kinase 5 regulates airway responses induced by muscarinic receptor activation (2004), Am. J. Physiol., 286, L312-319.
Organisms: Mus musculus
Natural substrates and products: ATP + central M2 muscarinic receptor -> ADP + phosphorylated central M2 muscarinic receptor (desensitization of the receptor by GRK5, GRK5 regulates pulmmonary responses by activation of the airway receptor, but does not regulate the peripheral cardiac muscarinic receptors); GRK5 defects can cause obstructive airway diseases such as asthma
Substrates and products: ATP + central M2 muscarinic receptor -> ADP + phosphorylated central M2 muscarinic receptor (GRK5)
Cofactors: ATP
Specific activity: physiologic activity of lungs in wild-type and GRK5-deficient mice, overview
Source tissue: lung (GRK5); smooth muscle (airway, GRK5); trachea (GRK5)
Variants: construction of GRK5 deletion mutant mice
Names used: G protein-coupled receptor kinase 5; GPCR kinase; GRK5; GRK5 is a member of the GRK family

Fraga, S.; Jose, P.A.; Soares-da-Silva, P. Involvement of G protein-coupled receptor kinase 4 and 6 in rapid desensitization of dopamine D1 receptor in rat IEC-6 intestinal epithelial cells (2004), Am. J. Physiol., 287, R772-779.
Organisms: Rattus norvegicus
Natural substrates and products: ATP + dopamine D1 receptor -> ADP + phosphorylated dopamine D1 receptor (rapid desensitization of the receptor by GRK4 and GRK6, Na+/H+ exchanger activity of the receptor, overview)
Substrates and products: ATP + dopamine D1 receptor -> ADP + phosphorylated dopamine D1 receptor (GRK4 and GRK6)
Cofactors: ATP
Inhibitors (-): heparin
Source tissue: epithelium; IEC-6 cell (intestinal epithelial cell line); small intestine
Names used: G protein-coupled receptor kinase 4; G protein-coupled receptor kinase 6; GRK4; GRK6

Ghadessy, R.S.; Willets, J.M.; Kelly, E. G protein-coupled receptor kinase 6 (GRK6) selectively regulates endogenous secretin receptor responsiveness in NG108-15 cells (2003), Br. J. Pharmacol., 138, 660-670.
Organisms: Homo sapiens
Natural substrates and products: GRK5 and especially GRK6 have selective regulatory roles in cAMP accumulation response of the secretin receptor to agonists like beta-arrestin-1 or forskolin, overview
Variants: K215R (site-directed mutagenesis, dominant negative mutants of GRK5 or GRK6, overexpression of mutant GRK6 or mutant GRK5 in NG108-15 mouse neuroblastoma x rat glioma hybrid cells results in selective increase in secretin-stimulated cyclic AMP response, the dominant negative mutant of GRK5 has no effect on cAMP response); transient overexpression of wild-type GRK6 in NG108-15 mouse neuroblastoma x rat glioma hybrid cells results in highly selective inhibition of secretin-stimulated cyclic AMP accumulation without afffecting the A2 adenosine receptor responsiveness to cAMP, while overexpression of wild-type GRK5 leads to a partly selective inhibition of secretin-stimulated cyclic AMP response and to inhibition of A2 adenosine receptor responsiveness
Cloning: transient overexpression of wild-types and dominant negative mutants of GRK5 and GRK6 in NG108-15 mouse neuroblastoma x rat glioma hybrid cells
Names used: G protein-coupled receptor kinase 5; G protein-coupled receptor kinase 6; GRK5; GRK6

Penela, P.; Ribas, C.; Mayor, F. Mechanisms of regulation of the expression and function of G protein-coupled receptor kinases (2003), Cell. Signal., 15, 973-981.
Organisms: Homo sapiens, Mus musculus
Reaction and mechanism: ATP + [G protein-coupled receptor] = ADP + [G protein-coupled receptor]phosphate (regulation mechanism) [Mus musculus, Homo sapiens]
Natural substrates and products: ATP + G protein-coupled receptor -> ADP + phosphorylated G protein-coupled receptor (regulation mechanism of GRK5, overview, regulation by phosphorylation at specific sites via distinct specific kinases, overview) [Mus musculus, Homo sapiens]; GRKs are involved in diverse physiological processes and pathologies, overview [Mus musculus, Homo sapiens]
Substrates and products: ATP + G protein-coupled receptor -> ADP + phosphorylated G protein-coupled receptor [Mus musculus, Homo sapiens]; GRK5 performs autophosphorylation [Mus musculus, Homo sapiens]
Cofactors: ATP [Mus musculus, Homo sapiens]
Metals and ions: Ca2+ (inhibits GRK5) [Mus musculus, Homo sapiens]
Activators (+): phosphatidylinositol 4,5-bisphosphate (activates the receptor phosphorylation activity of GRK5, but not its autophosphorylation or peptide phosphorylation activity) [Mus musculus, Homo sapiens]; Phospholipids (activate GRK5) [Homo sapiens]
Inhibitors (-): actinin (inhibits GRK5) [Homo sapiens, Mus musculus]; Ca2+ (inhibits GRK5) [Mus musculus]; Calmodulin (inhibits GRK5) [Homo sapiens, Mus musculus]; caveolin (inhibits GRK5) [Homo sapiens, Mus musculus]; phosphorylation by PKC inhibits GRK5 [Homo sapiens, Mus musculus]
Source tissue: heart [Mus musculus, Homo sapiens]; GRK5 and GRK6 are expressed in a wide variety of tissues, expression patterns, overview [Mus musculus, Homo sapiens]; myelomonocytic leukemia cell (GRK6) [Mus musculus, Homo sapiens]; T-lymphocyte [Mus musculus, Homo sapiens]; testis (GRK4, mainly) [Mus musculus, Homo sapiens]
Post-translational modification: mechanisms of regulation of GRK protein stability and degradation, e.g. via ubiquitination or protease cleavage, overview [Mus musculus, Homo sapiens]; phosphoprotein (GRK5 performs autophosphorylation and is phosphorylated by protein kinase C) [Mus musculus, Homo sapiens]
Variants: construction of transgenic tissue specific or knockout mice [Mus musculus]
Subunits: GRK4 subfamily multidomain structure, overview [Mus musculus, Homo sapiens]
Names used: G protein-coupled receptor kinase [Mus musculus, Homo sapiens]; GRK4 [Mus musculus, Homo sapiens]; GRK5 [Mus musculus, Homo sapiens]; GRK6 [Mus musculus, Homo sapiens]; enzymes belong to the GRK family, GRK4, GRK5, and GRK6 form the GRK4 subfamily [Mus musculus, Homo sapiens]

Oyama, N.; Urasawa, K.; Kaneta, S.; Sakai, H.; Saito, T.; Takagi, C.; Yoshida, I.; Kitabatake, A.; Tsutsui, H. Chronic beta-adrenergic receptor stimulation enhances the expression of G-protein coupled receptor kinases, GRK2 and GRK5, in both the heart and peripheral lymphocytes (2005), Circ. J., 69, 987-990.
Organisms: Homo sapiens, Rattus norvegicus
Protein: male Wistar rats [Rattus norvegicus]
Source tissue: heart [Homo sapiens, Rattus norvegicus]; lymphocyte (peripheral) [Homo sapiens, Rattus norvegicus]; analysis of GRK5 expression rate and mRNA level in heart and lymphocytes by RT-PCR [Rattus norvegicus]; ventriculus [Rattus norvegicus]
Application: diagnostics (GRK5 levels in heart and peripheral lymphocytes correlate well, therefore the lymphocytic enzyme level might be a very suitable marker for determining the sympathetic drive to heart failure during clinical course and treatment of human congestive heart failure patients) [Homo sapiens]
Names used: G protein-coupled receptor kinase 5 [Homo sapiens, Rattus norvegicus]; GRK5 [Homo sapiens, Rattus norvegicus]

Keys, J.R.; Zhou, R.H.; Harris, D.M.; Druckman, C.A.; Eckhart, A.D. Vascular smooth muscle overexpression of G protein-coupled receptor kinase 5 elevates blood pressure, which segregates with sex and is dependent on Gi-mediated signaling (2005), Circulation, 112, 1145-1153.
Organisms: Bos taurus
Natural substrates and products: GRK5 elevates blood pressure in vascular smooth muscle via Gi signaling involing the beta1-adrenergic receptor, mechanism overview
Variants: construction of transgenic mice overexpressing GRK5 2fold in vascular smooth muscle leading to hypertension in the mutant mice with a 25-35% increase in blood pressure, which segregates with sex, male show higher blood pressure than female mice, and is dependent on Gi-mediated signaling, inhibition of the latter by pertussis toxin or inhibition of beta1-adrenergic receptor activity restore blood pressure to normal level
Cloning: gene encoding GRK5 with SM22alpha promoter for construction of transgenic mice expressing the enzyme in vascular smooth muscle
Names used: G protein-coupled receptor kinase 5; GRK5

Simon, V.; Robin, M.T.; Legrand, C.; Cohen-Tannoudji, J. Endogenous G protein-coupled receptor kinase 6 triggers homologous beta-adrenergic receptor desensitization in primary uterine smooth muscle cells (2003), Endocrinology, 144, 3058-3066.
Organisms: Rattus norvegicus
Protein: Sprague-Dawley rats
Natural substrates and products: the GRK4-6 family member enzymes mediate beta-adrenergic receptor desensitization, the beta-adrenergic receptor is stimulated by agonists such as isoproterenol, cholera toxin, or forskolin, and induces cAMP production
Substrates and products: ATP + rhodopsin -> ADP + phosphorylated rhodopsin (urea treated outer segments of rhodopsin)
Cofactors: ATP
Metals and ions: Mg2+
Inhibitors (-): heparin (GRK inhibitor)
Source tissue: myometrium (primary cells)
Variants: K215R (inactive dominant negative mutants of GRK5 or GRK6, overexpression of the GRK5 mutant in myometrial cells does not influence beta-adrenergic receptor sensitivity, while overexpression of GRK6 mutant leads to a 70% increase in isoproterenol-stimulated beta-adrenergic signaling via the beta-adrenergic receptor)
pH optimum: 7.5 (assay at)
Temperature optimum: 30 °C (assay at)
Cloning: transient overexpression of wild-types and dominant negative mutants of GRK5 and GRK6 in COS-7 cells
Names used: G protein-coupled receptor kinase 5; G protein-coupled receptor kinase 6; GRK5; GRK6; the enzyme belongs to the GRK4-6 family

Voigt, C.; Holzapfel, H.P.; Paschke, R. Decreased expression of G-protein coupled receptor kinase 2 in cold thyroid nodules (2005), Exp. Clin. Endocrinol. Diabetes, 113, 102-106.
Organisms: Homo sapiens
Natural substrates and products: ATP + [TSH receptor] -> ADP + [TSH receptor]phosphate (GRK4-6, receptor activation)
Substrates and products: ATP + [TSH receptor] -> ADP + [TSH receptor]phosphate (GRK4-6)
Cofactors: ATP
Localisation: cytosol; membrane
Source tissue: thyroid nodule (prepared without lymphocytic infiltrations in the tumor, GRKs expression patterns, moderate expression level of GRK4)
Names used: G-protein coupled receptor kinase; GRK4; GRK5; GRK6

Vatter, P.; Stoesser, C.; Samel, I.; Gierschik, P.; Moepps, B. The variable C-terminal extension of G-protein-coupled receptor kinase 6 constitutes an accessorial autoregulatory domain (2005), FEBS J., 272, 6039-6051.
Organisms: Mus musculus
Protein: 4 isoforms mGRK6-A, mGRK6-B, mGRK-C, and mGRK-D by alternative splicing
Natural substrates and products: ATP + [G-protein-coupled receptor] -> ADP + [G-protein-coupled receptor]phosphate; the variable C-terminal extension of GRK6 constitutes an accessorial autoregulatory domain
Substrates and products: ATP + rhodopsin -> ADP + phosphorylated rhodopsin (light-activated rhodopsin, recombinant isoforms mGRK6-A, mGRK6-B, and mGRK-C, the latter showing highest activity); structure-activity relationships of the enzyme C-terminus, overview
Cofactors: ATP
Metals and ions: Mg2+
Inhibitors (-): the variable C-terminal extension of GRK6 constitutes a domain with autoinhibitory function involving residues D560, S566, and L576 of 3 inhibitory elements and an intervening stimulatory element
Post-translational modification: lipoprotein (the C-terminus of GRK6 is palmitoylated, not required for phosphorylation activity)
Variants: construction of isozymes mGRK6-A, mGRK6-B, mGRK-C, and mGRK-D by alternative splicing, recombinant isoforms mGRK6-A, mGRK6-B, and mGRK-C are membrane-associated, recombinant isoform mGRK6-D is inactive and located in the nucleus, structure-activity relationships of the enzyme C-terminus, overview
Subunits: the variable C-terminal extension of GRK6 constitutes an accessorial autoregulatory domain consisting of 3 autoregulatory elements involving residues D560, S566, and L576 and an intervening stimulatory element
pH optimum: 7.5 (assay at)
Temperature optimum: 30 °C (assay at)
Cloning: expression of isoforms mGRK6-A, mGRK6-B, mGRK-C, and mGRK-D in Spodoptera frugiperda Sf9 cells via baculovirus infection system, transient expression of isoforms mGRK6-A, mGRK6-B, mGRK-C, and mGRK-D in COS-7 cells, recombinant isoforms mGRK6-A, mGRK6-B, and mGRK-C are membrane-associated, recombinant isoform mGRK6-D is inactive and located in the nucleus
Purification: recombinant isozymes mGRK6-A, mGRK6-B, and mGRK-C from Sf9 insect cells by sequential gel filtration and heparin affinity chromatography
Names used: G-protein-coupled receptor kinase 6; GRK6; GRK6 belongs to the GRK4 subfamily of the GRK family

Picascia, A.; Capobianco, L.; Iacovelli, L.; De Blasi, A. Analysis of differential modulatory activities of GRK2 and GRK4 on Galphaq-coupled receptor signaling (2004), Methods Enzymol., 390, 337-353.
Organisms: Homo sapiens
Protein: 4 splicing variants of GRK4
Natural substrates and products: the enzyme is involved in GPCR signal transduction pathways and desensitization
Substrates and products: substrate specificity
Activators (+): no interaction with G protein Gbetagamma subunits by GRK4, which contains no N-terminal RGS domain
Localisation: membrane (anchoring via palmitoylation)
Variants: K216M/K217M (site-directed mutagenesis, kinase-dead GRK4 mutant, overexpression in HEK-293 cells leads to partially desensitization of GPCR)
Subunits: GRK family domain structure
Cloning: expression of kinase-dead GRK4 mutant in HEK-293 cells
Names used: G protein-coupled receptor kinase 4; GPCR kinase; GRK4; the enzyme belongs to the GRK4 subfamily of the GRK family

Kohout, T.A.; Lefkowitz, R.J. Regulation of G protein-coupled receptor kinases and arrestins during receptor desensitization (2003), Mol. Pharmacol., 63, 9-18.
Organisms: Mus musculus
Natural substrates and products: ATP + beta-adrenergic receptor -> ADP + phosphorylated beta-adrenergic receptor (desensitization of the receptor by GRK4, GRK5, and GRK6); ATP + G protein-coupled receptor -> ADP + phosphorylated G protein-coupled receptor (phosphorylation has a regulatory role); G protein-coupled receptors are involved in the regulation of diverse physiological processes, mechanisms of G protein-coupled receptor desensitization, e.g. by phosphorylation or feedback inhibition, overview
Substrates and products: ATP + G protein-coupled receptor -> ADP + phosphorylated G protein-coupled receptor (the GPCRs possess multiple phosphorylation sites for serine/threonine kinases); the GRKs are specific for GPCRs and arrestins, overview
Cofactors: ATP
Metals and ions: Mg2+
Activators (+): arrestins (arrestins modulate the enzyme activity having a regulatory role, regulation of arrestins, overview); autophosphorylation of GRK5 is stimulated by phospholipids, such as phosphatidylinositol-4,5-bisphosphate
Inhibitors (-): Ca2+/calmodulin (inhibit GRK5 with an IC50 of 40-50 nM, inhibition mechanism via inducing inhibitory autophosphorylation and blocking of membrane association)
IC50: 0.00004-0.00005 mM for Ca2+/calmodulin (inhibit GRK5 with an IC50 of 40-50 nM, inhibition mechanism via inducing inhibitory autophosphorylation and blocking of membrane association)
Localisation: plasma membrane (constitutive association, location of GRK4-6 near the activated receptors, covalent attachment by fatty acids to the C-terminus, e.g. palmitoylated GRK4 and GRK6, or by electrostatic interactions with phospholipids, e.g. for GRK5)
Post-translational modification: lipoprotein (GRK4-6 are permanently modulated by fatty acids and/or phospholipids); phosphoprotein (regulation of GRK5 by phosphorylation through PKC, GRK5 is activated by autophosphorylation, autophosphorylation is stimulated by phospholipids, such as phosphatidylinositol-4,5-bisphosphate, overview)
Variants: phenotypes of several GRK and arrestin knockout mice mutants and of transgenic mice overexpressing GRK4 or GRK5, overview
Purification: GRK2 by gel filtration from Sf9 cells
Names used: G protein-coupled receptor kinase 4; G protein-coupled receptor kinase 5; GRK4; GRK5

Willets, J.M.; Mistry, R.; Nahorski, S.R.; Challiss, R.A. Specificity of G protein-coupled receptor kinase 6-mediated phosphorylation and regulation of single-cell M3 muscarinic acetylcholine receptor signaling (2003), Mol. Pharmacol., 64, 1059-1068.
Organisms: Homo sapiens
Natural substrates and products: ATP + [M3 muscarinic acetylcholine receptor] -> ADP + phospho-[M3 muscarinic acetylcholine receptor] (GRK6 plays a major role in specific M3 muscarinic acetylcholine receptor regulation)
Substrates and products: ATP + [M3 muscarinic acetylcholine receptor] -> ADP + phospho-[M3 muscarinic acetylcholine receptor]
Cofactors: ATP
Metals and ions: Mg2+
Activators (+): methacholine (stimulation of M3 muscarinic acetylcholine receptor phosphorylation is reversible by atropine); GRK6 activity on the M3 muscarinic acetylcholine receptor is not affected by phorbol-12,13-dibutyrate and Ro 31-8220
Inhibitors (-): GRK6 activity on the M3 muscarinic acetylcholine receptor is not affected by phorbol-12,13-dibutyrate and Ro 31-8220
Source tissue: SH-SY5Y cell (neuroblastoma cell line, contains no GRK5)
Variants: K215R (site-directed mutagenesis, inactive, dominant negative mutant of GRK6, 30fold overexpression in SH-SY5Y cells produces a 50% suppression of endogenous M3 muscarinic acetylcholine receptor phosphorylation and desensitization by the wild-type enzyme, GRK5 K215R mutant overexpression has no effect); overexpression of wild-type GRK6 increase the endogenous M3 muscarinic acetylcholine receptor phosphorylation and desensitization level
pH optimum: 7.4 (assay at)
Temperature optimum: 37 °C (assay at)
Cloning: stable overexpression of wild-type and K215R mutant GRK6 in SH-SY5Y neuroblastoma cells via adenovirus infection system
Names used: G protein-coupled receptor kinase 6; GRK6

Neve, K.A. Novel features of G protein-coupled receptor kinase 4 (2006), Mol. Pharmacol., 69, 673-676.
Organisms: Homo sapiens
Protein: 4 splicing variants of GRK4, i.e. GRK4alpha, GRK4beta, GRK4gamma, and GRK4delta, overview
Natural substrates and products: ATP + [dopamine D1 receptor] -> ADP + [dopamine D1 receptor]phosphate (GRK4 constitutively phosphorylates active and inactive receptor, in the latter case diminishing stimulation of the receptor by dopamine, phosphorylation reduces receptor desensitization and internalization, followed by reduced cAMP accumulation); ATP + [G protein-coupled receptor] -> ADP + [G protein-coupled receptor]phosphate (GRK4-6); the GRK4 isozymes are differentially regulated, overview
Substrates and products: ATP + [beta2-adrenergic receptor] -> ADP + [beta2-adrenergic receptor]phosphate (GRK4-6); ATP + [dopamine D1 receptor] -> ADP + [dopamine D1 receptor]phosphate (GRK4 phosphorylates active and inactive receptor); ATP + [follicle-stimulating hormone receptor] -> ADP + [follicle-stimulating hormone receptor]phosphate (GRK4-6); ATP + [luteinizing hormone/chorionic gonadotropin receptor] -> ADP + [luteinizing hormone/chorionic gonadotropin receptor]phosphate (GRK4-6); ATP + [M2 muscarinic receptor] -> ADP + [M2 muscarinic receptor]phosphate (GRK4-6); ATP + [rhodopsin] -> ADP + [rhodopsin]phosphate (GRK4-6)
Cofactors: ATP
Metals and ions: Mg2+
Localisation: membrane (anchoring of GRK4 by palmitoyl residue at the C-terminus)
Post-translational modification: lipoprotein (GRK4 is palmitoylated at the C-terminus)
Variants: A142V (expression of the GRK4gamma mutant in transgenic mice leads to development of hypertension and lack of D1 agonist-induced diuresis and natriuresis in the mice); R65L/A142V/A486V (co-expression in CHO cells with the dopamine D1 receptor causes enhanced desensitization and agonist-independent phosphorylation of the receptor)
Cloning: co-expression of isozyme GRK4gamma and dopamine D1 receptor in HEK-293 cells leads to phosphorylation of the receptor by GRK4, this effect is not seen with isozyme GRK4beta and GRK4delta
Names used: G protein-coupled receptor kinase 4; GRK4; GRK4 belongs to the GRK4 subfamily of the GRK family

Zhu, H.; Lu, Y.; Wang, X.; Treiber, F.A.; Harshfield, G.A.; Snieder, H.; Dong, Y. The G protein-coupled receptor kinase 4 gene affects blood pressure in young normotensive twins (2006), Am. J. Hypertens., 19, 61-66.
Organisms: Homo sapiens
Protein: Americans
Natural substrates and products: GRK4 is involved in activity of dopamine receptors in renal proximal tubules and mediates sodium reabsorption and blood pressure regulation
Cofactors: ATP
Variants: A142V (naturally occuring functional polymorphism, the mutation leads to increased GRK4 activity and phosphorylation of dopamine receptors, phenotype); A486V (naturally occuring functional polymorphism, the mutation leads to increased GRK4 activity and phosphorylation of dopamine receptors, phenotype); R65L (naturally occuring functional polymorphism, the mutation leads to increased GRK4 activity and phosphorylation of dopamine receptors, the mutation plays a role in blood pressure regulation in adolescents and young adults, phenotype)
Cloning: GRK4, DNA and amino acid sequence determination of polymorphisms, genotyping of American twins
Names used: G protein-coupled receptor kinase 4; GRK4

Wang, Y.; Li, B.; Zhao, W.; Liu, P.; Zhao, Q.; Chen, S.; Li, H.; Gu, D. Association study of G protein-coupled receptor kinase 4 gene variants with essential hypertension in northern Han Chinese (2006), Ann. Hum. Genet., 70, 778-783.
Organisms: Homo sapiens
Protein: Han Chinese, gene GRK4
Natural substrates and products: GRK4 is involved in activity of dopamine receptors in renal proximal tubules and mediates sodium reabsorption and blood pressure regulation
Variants: A142V (naturally occuring functional polymorphism, the mutation leads to increased GRK4 activity and phosphorylation of dopamine receptors, phenotype); A486V (naturally occuring functional polymorphism, the mutation leads to increased GRK4 activity and phosphorylation of dopamine receptors, phenotype); R65L (naturally occuring functional polymorphism, the mutation leads to increased GRK4 activity and phosphorylation of dopamine receptors, phenotype)
Cloning: GRK4, DNA and amino acid sequence determination of polymorphisms, genotyping of Han Chinese individuals
Names used: G protein-coupled receptor kinase 4; GRK4

Premont, R.T.; Gainetdinov, R.R. Physiological roles of G protein-coupled receptor kinases and arrestins (2007), Annu. Rev. Physiol., 69, 511-534.
Organisms: Homo sapiens, Mus musculus
Natural substrates and products: ATP + a G protein-coupled receptor -> ADP + a phosphorylated G protein-coupled receptor (the GRKs are important in the cardiovascular system, the major G protein-coupled receptor regulatory pathway involves phosphorylation of activated receptors by GRKs, followed by binding of arrestin proteins, which prevent receptors from activating downstream heterotrimeric G protein pathways while allowing activation of arrestin-dependent signaling pathways, general mechanisms of GRK-arrestin regulation, overview, physiological functions and potential pathophysiological roles of GRKs and arrestins in human disorders, overview) [Mus musculus, Homo sapiens]; ATP + BLT1 receptor -> ADP + phosphorylated BLT1 receptor (GRK6, ablation of GRK6 leads to augmented signaling by leukotriene B4 acting through the BLT1 receptor) [Mus musculus, Homo sapiens]; ATP + CXCR4 receptor -> ADP + phosphorylated CXCR4 receptor (GRK6, the pathway is important in facilitating neutrophil retention in the bone marrow) [Mus musculus, Homo sapiens]; ATP + dopamine D1 receptor -> ADP + phosphorylated dopamine D1 receptor (GRK4) [Mus musculus, Homo sapiens]
Substrates and products: ATP + a G protein-coupled receptor -> ADP + a phosphorylated G protein-coupled receptor (cell surface localized receptors) [Mus musculus, Homo sapiens]; ATP + BLT1 receptor -> ADP + phosphorylated BLT1 receptor (GRK6) [Mus musculus, Homo sapiens]; ATP + CXCR4 receptor -> ADP + phosphorylated CXCR4 receptor (GRK6) [Mus musculus, Homo sapiens]
Cofactors: ATP [Mus musculus, Homo sapiens]
Localisation: cytoplasm [Mus musculus, Homo sapiens]; GRK4, GRK5, and GRK6 lack the G protein betagamma-subunit binding domain but use direct PIP2 binding and/or covalent lipid modification with palmitate to reside primarily at the plasma membrane [Mus musculus, Homo sapiens]; plasma membrane (bound to GPC receptors) [Mus musculus, Homo sapiens]
Source tissue: brain (expression of GRK4 in the brain is limited to cerebellar Purkinje cells) [Mus musculus, Homo sapiens]; cerebellum [Mus musculus, Homo sapiens]; heart [Mus musculus, Homo sapiens]; lung [Mus musculus, Homo sapiens]; lymphocyte [Mus musculus, Homo sapiens]; neuron (GRK4, GRK5, and GRK6) [Mus musculus, Homo sapiens]; neutrophil [Mus musculus, Homo sapiens]; Purkinje cell (GRK4) [Mus musculus, Homo sapiens]
Variants: GRK short hairpin RNA knockdown, GRK5 knockout results in altered central and lung M2 muscarinic receptor regulation, with normal heart M2 receptor regulation, while GRK4 knockout does not result in an altered phenotype, GRK6 knockout leads to altered central dopamine receptor regulation deficient lymphocyte chemotaxis, increased acute inflammation and neutrophil chemotaxis, positive correlation between certain GRK4 polymorphisms, or haplotypes, and hypertensive disease [Homo sapiens]; GRK short hairpin RNA knockdown, GRK5 knockout results in altered central and lung M2 muscarinic receptor regulation, with normal heart M2 receptor regulation, while GRK4 knockout does not result in an altered phenotype, GRK6 knockout leads to altered central dopamine receptor regulation deficient lymphocyte chemotaxis, increased acute inflammation and neutrophil chemotaxis, positive correlation between certain GRK4 polymorphisms, or haplotypes, and hypertensive disease, knockout mice phenotypes, detailed overview [Mus musculus]
Subunits: GRK4, GRK5, and GRK6 lack the G protein betagamma-subunit binding domain but use direct PIP2 binding and/or covalent lipid modification with palmitate to reside primarily at the plasma membrane [Mus musculus, Homo sapiens]
Names used: G protein-coupled receptor kinase [Mus musculus, Homo sapiens]; GRK [Mus musculus, Homo sapiens]